MNXR194883: reaction in the MetaNetX namespace

Reaction: CDP-choline (MNXM1103046) + Rab35-GDP (MNXM1137254) = CMP (MNXM1103302) + O-Phosphocholine-Rab35-GDP (MNXM1137253)
Not balanced or not checked.
Compounds:
- CDP-choline (MNXM1103046; chebi:58779), C14H25N4O11P2, charge -1, SMILES C[N+](C)(C)CCOP(=O)([O-])OP(=O)([O-])OC[C@H]1O[C@@H](N2C=CC(N)=NC2=O)[C@H](O)[C@@H]1O
- Rab35-GDP (MNXM1137254; sabiorkM:31576)
- CMP (MNXM1103302; chebi:60377), C9H12N3O8P, charge -2, SMILES NC1=NC(=O)N([C@@H]2O[C@H](COP(=O)([O-])[O-])[C@@H](O)[C@H]2O)C=C1
- O-Phosphocholine-Rab35-GDP (MNXM1137253; sabiorkM:31575)
EC numbers: 2.7.1

The same reaction in each source database:
- SABIO-RK 15441: CDPcholine + Rab35-GDP = CMP + O-Phosphocholine-Rab35-GDP
